Organism: Escherichia coli
Category: Metabolite Pathway / Metabolic

Description
Fatty acid oxidation is also known as beta-oxidation. Fatty acids are an important energy source because they are anhydrous and can be reduced. Fatty acids are good sources of energy as they yield more energy than carbohydrates. The fatty acid oxidation pathway degrades fatty acids into acetyl-CoA under anaerobic and aerobic conditions. Enzymes of this pathway can process short and long chain fatty acids. The first step in the pathway is the conversion of acyl-CoA to enoyl-CoA. The pathway continues in a cycle, each turn removing two carbon atoms from the input acyl-CoA to produce acetyl-CoA. Each turn also produces NADH.

Proteins
Fatty acid oxidation complex subunit alpha (fadB, B7L9A7); 3-ketoacyl-CoA thiolase_ (fadI, P76503); 2,3-dehydroadipyl-CoA hydratase (paaF, P76082); Fatty acid oxidation complex subunit alpha_ (fadJ, P77399); 3-ketoacyl-CoA thiolase (fadA, P21151); Short-chain-fatty-acid--CoA ligase (fadK, P38135)

Metabolites
(S)-3-Hydroxyoctadecanoyl-CoA; 3-Oxooctadecanoyl-CoA; Acetyl-CoA; Adenosine monophosphate; Adenosine triphosphate; Coenzyme A; Hydrogen Ion; NAD; NADH; Reduced electron-transfer flavoprotein; Stearic acid; Stearoyl-CoA; Water; an oxidized electron-transfer flavoprotein; trans-Octadec-2-enoyl-CoA

Reactions
1. Coenzyme A + Stearic acid + Adenosine triphosphate => Stearoyl-CoA + Adenosine monophosphate; enzyme: Short-chain-fatty-acid--CoA ligase (fadK)
2. an oxidized electron-transfer flavoprotein + Stearoyl-CoA + Hydrogen Ion => trans-Octadec-2-enoyl-CoA + Reduced electron-transfer flavoprotein; spontaneous
3. trans-Octadec-2-enoyl-CoA => Water + (S)-3-Hydroxyoctadecanoyl-CoA; enzyme: 2,3-dehydroadipyl-CoA hydratase (paaF)
4. NAD + (S)-3-Hydroxyoctadecanoyl-CoA => NADH + Hydrogen Ion + 3-Oxooctadecanoyl-CoA; enzyme: 2,3-dehydroadipyl-CoA hydratase (paaF)
5. Coenzyme A + 3-Oxooctadecanoyl-CoA => Stearoyl-CoA + Acetyl-CoA; enzyme: acetyl-CoA C-acyltransferase (fadA, fadI)
6. (S)-3-Hydroxyoctadecanoyl-CoA => trans-Octadec-2-enoyl-CoA; enzyme: Fatty acid oxidation complex subunit alpha (fadB), FadJ component of anaerobic fatty acid oxidation complex (fadJ)

References
PMID 12535077, PMID 6271734, PMID 15213221, PMID 9748275, PMID 9097039, PMID 9278503, PMID 16738553, PMID 9205837, PMID 2191949, PMID 2204034, PMID 1699931, PMID 19165319

Pathway: Fatty Acid Oxidation (Steareate) (SMP0001040, PW001024)